Pathway figure: Direct cardiotoxic effects of anti-cancer therapies in cardiomyocytes
Paper: High Density Lipoprotein and Its Precursor Protein Apolipoprotein A1 as Potential Therapeutics to Prevent Anthracycline Associated Cardiotoxicity. George E. G. Kluck, et al. Front Cardiovasc Med. 2020;7:65. PMC7198830, F1
Automatic matches of the figure's words to Homo sapiens gene names (unchecked): ERBB2, ERBB4, SRC, BAD, MTOR

Caption: Direct cardiotoxic effects of anti-cancer therapies in cardiomyocytes. Doxorubicin cardiomyocyte cytotoxicity through diverse pathways including DNA damage, accumulation of ROS and RNS, mitochondrial dysfunction, apoptosis and impaired autophagy. Inhibition of ErbB2/4 receptor complex with trastuzumab impacts several signaling pathways resulting in impaired protein synthesis and myocardial structure via the Src/Fak pathway (). Trastuzumab mediated supression of ErbB2/4 stimulated PI3K-Akt signaling impacts cell survival via mTOR pathway as well as increases apoptosis via BAD/BcL-xL pathway (). Chemotherapy with fluoropyrimidines, such as 5-fluorouracil (5-FU) cause increase in formation of ROS and RNS leading to mitochondrial dysfunction and activation of caspase-3 and apoptosis (). Radiotherapy leads to ROS and RNS formation, mitochondrial dysfunction and single-stranded DNA breaks leading to apoptosis activation ().
